4-amidinocyclohexanecarboxylic acid 4-tert-butylphenyl ester
Homo sapiens, Comparative Toxicogenomics Database, MeSH C085062

Effects on cell and tissue processes:
- 4-amidinocyclohexanecarboxylic acid 4-tert-butylphenyl ester results in decreased cell cycle, in HeLa Cells (PMID 8268847)
